Pathway: oxidative phosphorylation
Organism: Drosophila yakuba (Fruit fly)

Class: Energy metabolism

Member: Cytochrome c oxidase subunit 1, gene mt:CoI, UniProt P00400, EC 7.1.1.9
  4 Fe(II)-[cytochrome c] + O2 + 8 H(+)(in) => 4 Fe(III)-[cytochrome c] + 2 H2O + 4 H(+)(out) [RHEA:11436]
  Cofactors: heme, Cu cation
  Location: Mitochondrion inner membrane; Multi-pass membrane protein
  Evidence for the pathway: by similarity
